MNXR188040: reaction in the MetaNetX namespace

Reaction: itaconate (MNXM1747) + Reduced flavin (MNXM728242) + O2 (MNXM735438) = Flavin (MNXM729101) + 2-Hydroxyparaconate (MNXM814665) + H2O (WATER)
Not balanced or not checked.

The same reaction in each source database:
- ModelSEED rxn48503: O2 + Itaconate + Reduced flavin = H2O + Flavin + 2-hydroxyparaconate
